(Gal)1 (GalNAc)1 (Neu5Ac)3
KEGG glycan G02866

Properties:
- Mass: 1257.1
- Composition: (Gal)1 (GalNAc)1 (Neu5Ac)3

Cross-references:
- CCSD
- GlyTouCan: G09480OP
- JCGGDB: JCGG-STR009798
